Pathway figure: ANG II-dependent and independent pathways for renin signaling
Paper: A map and new directions for the (pro)renin receptor in the brain: focus on “A role of the (pro)renin receptor in neuronal cell differentiation”. Eric Lazartigues. Am J Physiol Regul Integr Comp Physiol. 2009 Aug;297(2):R248-R249. PMC2724233, F1
Possible Homo sapiens genes, matched automatically to the figure's text: TGFB3, ACE, MAPK12, MAPK13, ACTA2, ACTA1, TGFB2, ACTG2, TGFB1, SERPINE1, MAPK14, MAPK3, HSPB1, MAPK1, MAPK8, ACTB, MAPK10, ACTC1, ACTG1, MAPK11, MAPK9

Caption: ANG II-dependent and independent pathways for renin signaling. Both renin and prorenin can bind the dimerized (pro)renin receptor [(P)RR], leading to the activation of different signaling pathways. Binding of prorenin to the receptor results in either direct activation of downstream MAP kinases signaling, or in the nonproteolytic activation of prorenin, facilitating the activation of ERK signaling cascades that can also be triggered by renin binding. Activation of these signaling cascades results in actin polymerization and the expression for profibrotic genes, leading to TGF-β, PAI-1, collagen-I, and fibronection synthesis. Binding of renin to the (P)RR also activates an ANG II-dependent pathway leading to the formation of ANG II and the activation of the AT1 receptor. Activation of both pathways ultimately leads to end-organ damage. Abbreviations: TGF-β, transforming growth factor β; PAI-1, plasminogen-activator inhibitor-1.
